MNXR204098: reaction in the MetaNetX namespace

Reaction: acetyl-CoA (MNXM1104266) + hexadecanoyl-CoA (MNXM1106160) = octadecanoyl-CoA (MNXM1104352) + CoA (MNXM727276)
Not balanced or not checked.
Compounds:
- acetyl-CoA (MNXM1104266; chebi:57288), C23H34N7O17P3S, charge -4, SMILES CC(=O)SCCNC(=O)CCNC(=O)[C@H](O)C(C)(C)COP(=O)([O-])OP(=O)([O-])OC[C@H]1O[C@@H](N2C=NC3=C2N=CN=C3N)[C@H](O)[C@@H]1OP(=O)([O-])[O-]
- hexadecanoyl-CoA (MNXM1106160; chebi:57379), C37H62N7O17P3S, charge -4, SMILES CCCCCCCCCCCCCCCC(=O)SCCNC(=O)CCNC(=O)[C@H](O)C(C)(C)COP(=O)([O-])OP(=O)([O-])OC[C@H]1O[C@@H](N2C=NC3=C2N=CN=C3N)[C@H](O)[C@@H]1OP(=O)([O-])[O-]
- octadecanoyl-CoA (MNXM1104352; chebi:57394), C39H66N7O17P3S, charge -4, SMILES CCCCCCCCCCCCCCCCCC(=O)SCCNC(=O)CCNC(=O)[C@H](O)C(C)(C)COP(=O)([O-])OP(=O)([O-])OC[C@H]1O[C@@H](N2C=NC3=C2N=CN=C3N)[C@H](O)[C@@H]1OP(=O)([O-])[O-]
- CoA (MNXM727276; chebi:57287), C21H32N7O16P3S, charge -4, SMILES CC(C)(COP(=O)([O-])OP(=O)([O-])OC[C@H]1O[C@@H](N2C=NC3=C2N=CN=C3N)[C@H](O)[C@@H]1OP(=O)([O-])[O-])[C@@H](O)C(=O)NCCC(=O)NCCS

The same reaction in each source database:
- VMH ACACT8p: Coenzyme A + 3-Oxooctadecanoyl-CoA => Acetyl-CoA + Palmitoyl-CoA (n-C16:0CoA)
- VMH HMR_3118: Coenzyme A + 3-Oxooctadecanoyl-CoA => Acetyl-CoA + Palmitoyl-CoA (n-C16:0CoA)
